beta-carotene 3-hydroxylase (beta-carotene 3-hydroxylase 1, BETA-OHASE 1, UniProt Q9SZZ8)

Organism: Arabidopsis thaliana
Cofactors: Fe2+
EC: 1.4.13.129

Function
Beta-carotene 3-hydroxylase is an enzyme in the chloroplast that catalyzes two reactions in the zeaxanthin biosynthesis pathway. It converts beta-carotene into beta-cryptoxanthin and beta-cryptoxanthin into zeaxanthin. Beta-carotene 3-hydroxylase requires ferredoxin and Fe2+ as cofactors.

Reactions catalysed
B-Carotene + NADH + Oxygen + Hydrogen Ion => β-Cryptoxanthin + NAD + Water
β-Cryptoxanthin + NADH + Oxygen + Hydrogen Ion => Zeaxanthin + NAD + Water
α-Carotene + 4 Hydrogen Ion + 2 Oxygen + 4 Reduced ferredoxin => Zeinoxanthin + 2 Water + 4 Oxidized ferredoxin
α-Cryptoxanthin + 4 Hydrogen Ion + 2 Oxygen + 4 Reduced ferredoxin => Lutein + 2 Water + 4 Oxidized ferredoxin
B-Carotene + 4 Hydrogen Ion + 2 Oxygen + 4 Reduced ferredoxin => β-Cryptoxanthin + 2 Water + 4 Oxidized ferredoxin
β-Cryptoxanthin + 4 Hydrogen Ion + 2 Oxygen + 4 Reduced ferredoxin => Zeaxanthin + 2 Water + 4 Oxidized ferredoxin